AR (part 1 of 2)
Organism: Homo sapiens
Identifier: P10275
Protein name: Androgen receptor

Regulation collected from pathway and interaction resources:
1. AR (Androgen receptor) activates AR [BioGRID, HINT, HPRD, LMPID, Lit-BM-17, NetPath, SIGNOR, SPIKE; PMID 11504717, 12682292, 15062556, 25908644, 15256534, 15525515, 17482455, 17591767, 22865883, 22897611, 23518348, 28165461, 32668201, 33332287, 38604378, 9417052, 14966121, 15305378, 9111344, 10816582, 23172223, 10085091, 10344732, 10383460, 10428808, 10521447, 10601285, 10611280, 10625666, 10628744, 10654935, 10669760, 10734072, 10809237, 10894149, 10930412, 10934038, 10953010, 10965917, 10987273, 11000528, 11032808, 11043577, 11050077, 11071847, 11085509, 11085988, 11096094, 11248024, 11266437, 11278309, 11278763, 11280774, 11416139, 11439351, 11509567, 11518798, 11518799, 11585838, 11719263, 11719514, 11735420, 11747336, 11792840, 11854421, 11856738, 11923464, 12039962, 12058073, 12089345, 12163482, 12165860, 12200228, 12361945, 12569365, 12612053, 12750453, 12799378, 12810069, 12864730, 12933816, 12941811, 12941817, 12949936, 12958311, 14517289, 14609956, 14664718, 14985354, 15107424, 15129430, 15205473, 15466214, 15572661, 15640154, 15640443, 15691881, 15831525, 15882980, 15923603, 16051670, 16079795, 16254014, 16455820, 16860317, 16923962, 17192406, 17202144, 17277772, 17335866, 17376404, 17698582, 17974989, 18084323, 18358509, 18451096, 18451177, 18565325, 18780293, 19013180, 19126541, 19325002, 19389811, 19481544, 19622840, 19737972, 19815066, 19828458, 20069563, 8107809, 8643607, 8798622, 8872471, 9162033, 9238003, 9368054, 9482849, 9675141, 9725910, 9920921, 15861399, 15994236]
2. SRC (Proto-oncogene tyrosine-protein kinase Src) activates AR [BioGRID, Cui2007, HINT, HPRD, InnateDB, Lit-BM-17, NetPath, PhosphoSite, REACH, RLIMS-P, SIGNOR, SPIKE, Sparser, Wang, iPTMnet; PMID 15027889, 12933816, 15062576, 15466214, 24728074, 11032808, 17525795, 19117998, 19182515, 20383201, 20570899, 21318111, 21512132, 21886458, 21956655, 24859991, 24868554, 24948875, 25133482, 25547388, 25950519, 26829214, 28144231, 30228349, 33777765, 17045208]
3. CDK1 (Cyclin-dependent kinase 1) activates AR [ELM, HPRD, PhosphoPoint, PhosphoSite, REACH, RLIMS-P, SIGNOR, Sparser, iPTMnet, phosphoELM; PMID 17043241, 12569365, 9725910, 21782001, 21799006, 21820033, 22275373, 23321516, 24424504, 24480624, 25691442, 25704883, 25950519, 26573794, 27450452, 28062857, 28415597, 32579110, 33869982, 33932081, 33994848]
4. CDK5 (Cyclin-dependent kinase 5) activates AR [HPRD, PhosphoSite, REACH, RLIMS-P, SIGNOR, Sparser, iPTMnet, phosphoELM; PMID 17043241, 21799006, 22014572, 22275373, 25982277, 27902483, 29423094, 30414425, 32846021, 33038264, 33932081, 33974920, 33994848, 7565807, 24424504, 25691442, 25851605, 27917404, 30367578, 31395805, 31910742]
5. TNK2 (Activated CDC42 kinase 1) activates AR [BioGRID, PhosphoSite, REACH, RLIMS-P, SIGNOR, Sparser, Wang, dbPTM, iPTMnet; PMID 31819114, 17045208, 17494760, 20383201, 20623637, 25950519, 28055971, 21318111, 22168167, 22566699, 23424109, 23597703, 25347744, 25699576, 26546517, 26814148, 30228349, 33495411]
6. NCOA4 (Nuclear receptor coactivator 4) activates AR [BioGRID, Cui2007, DIP, HINT, HPRD, Lit-BM-17, MPPI, NetPath, SIGNOR, SPIKE, Wang; PMID 10318905, 17011702, 9636157, 10347167, 10517667, 8643607, 11404460, 11779876, 11818501, 12612084, 15563469, 9892017, 12068007, 15604093, 16713569]
7. NCOA2 (Nuclear receptor coactivator 2) activates AR [CancerCellMap, Cui2007, DIP, HINT, HPRD, IntAct, Lit-BM-17, NetPath, SIGNOR, SPIKE, Wang; PMID 10601285, 10454556, 10935543, 12588987, 12810069, 14593076, 15563469, 17591767, 9717843, 14966121, 15684378, 18780293, 24239470, 16713569]
8. CDK9 (Cyclin-dependent kinase 9) activates AR [CancerCellMap, Cui2007, HPRD, NetPath, PhosphoPoint, PhosphoSite, REACH, RLIMS-P, SIGNOR, SPIKE, Sparser, Wang, dbPTM; PMID 11266437, 20980437, 22275373, 23838532, 24424504, 24844355, 25691442, 25704883, 25866551, 28062857, 32276264, 32579110, 33932081]
9. HSP90AA1 (Heat shock protein HSP 90-alpha) activates AR [BioGRID, HINT, HPRD, Lit-BM-17, SIGNOR, SPIKE, Wang; PMID 1525041, 17353003, 19805354, 21157430, 1540595, 17974989, 19706771, 20048054, 26196320, 26342197, 27903893, 15861399, 16713569]
10. AKT1 (RAC-alpha serine/threonine-protein kinase) inhibits (majority of sources) or activates AR [BEL-Large-Corpus, CancerCellMap, HPRD, HPRD-phos, InnateDB, NetPath, NetworKIN, PhosphoPoint, PhosphoSite, REACH, SIGNOR, SPIKE, Wang, iPTMnet, phosphoELM; PMID 11404460, 12621049, 11156376, 16210317, 17570479, 14555644, 21601007, 22155408, 29861848, 17470458, 18349820]
11. MDM2 (E3 ubiquitin-protein ligase Mdm2) inhibits AR [BioGRID, CancerCellMap, HINT, HPRD, NetPath, REACH, SPIKE, Wang; PMID 26411689, 26973243, 36831540, 12145204, 18332867, 21157430, 27903893, 29402932, 15640443, 17974989, 27835608]
12. CDK11B (Cyclin-dependent kinase 11B) acts on AR [NetPath, PhosphoSite, REACH, RLIMS-P, Wang; PMID 17698582, 11396978, 12015328, 15684382, 17325038, 23321516, 23945560, 24441043, 25691442, 21820033]
13. RNF14 (E3 ubiquitin-protein ligase RNF14) inhibits AR [BioGRID, CancerCellMap, Cui2007, HINT, HPRD, Lit-BM-17, NetPath, SPIKE, Wang; PMID 11673464, 10085091, 11779876, 12612084, 17082327, 19345326, 15604093, 17110431, 24422631, 16713569]
14. NCOA3 (Nuclear receptor coactivator 3) activates AR [BioGRID, CancerCellMap, HINT, HPRD, LMPID, Lit-BM-17, NetPath, SPIKE, Wang; PMID 11747336, 21047772, 10965917, 16951154, 20086010, 32668201, 15563469, 14966121, 16713569]
15. NCOR2 (Nuclear receptor corepressor 2) activates (majority of sources) or inhibits AR [CancerCellMap, Cui2007, HINT, HPRD, Lit-BM-17, NetPath, SIGNOR, SPIKE, SignaLink3, Wang; PMID 11923464, 12441355, 14593076, 15062576, 17356171, 20812024, 22508987, 12771131, 23331499]
16. PAK6 (Serine/threonine-protein kinase PAK 6) inhibits (majority of sources) or activates AR [CancerCellMap, Cui2007, HINT, HPRD, Lit-BM-17, NetPath, PhosphoPoint, PhosphoSite, REACH, SIGNOR, SPIKE, Sparser, Wang, iPTMnet; PMID 14573606, 11278661, 11773441, 23132866, 24204982, 25152898, 28007610, 30217566, 16713569]
17. STUB1 (E3 ubiquitin-protein ligase CHIP) inhibits AR [BioGRID, CancerCellMap, Cui2007, HINT, HPRD, Lit-BM-17, NetPath, SIGNOR, SPIKE, Wang; PMID 16725394, 15107424, 21157430, 27835608, 27903893, 29249800, 19706771, 20661446, 27007160]
18. CDK7 (Cyclin-dependent kinase 7) inhibits AR [DIP, HINT, HPRD, NetPath, PhosphoPoint, PhosphoSite, REACH, SIGNOR, SPIKE, Sparser, Wang, iPTMnet, phosphoELM; PMID 10734072, 21157430, 21820033, 24424504, 25943391, 28638477]
19. CREBBP (Histone lysine acetyltransferase CREBBP) activates AR [BioGRID, CancerCellMap, HINT, HPRD, IntAct, Lit-BM-17, MPPI, NetPath, SPIKE, Wang; PMID 20541699, 9482849, 12810069, 15691881, 9822653, 16713569]
20. HDAC1 (Histone deacetylase 1) inhibits AR [HINT, HPRD, NetPath, SPIKE, Wang; PMID 11994312, 22531786, 12612053, 15640443, 10428808, 16713569]
21. NR0B1 (Nuclear receptor subfamily 0 group B member 1) activates (majority of sources) or inhibits AR [BioGRID, HPRD, SPIKE, SignaLink3, Wang; PMID 11875111, 16713569, 12771131, 18988627, 21071413, 23331499]
22. PIAS2 (E3 SUMO-protein ligase PIAS2) inhibits AR [Cui2007, HINT, HPRD, InnateDB, NetPath, SPIKE, Wang; PMID 11117529, 9920921, 12177000, 12764129, 11477070, 16713569]
23. SMAD3 (SMAD family member 3) activates (majority of sources) or inhibits AR [Cui2007, HINT, HPRD, Lit-BM-17, NetPath, SPIKE, SignaLink3, Wang; PMID 11280774, 11707452, 12226080, 11248024, 16713569, 23331499]
24. STAT3 (Signal transducer and activator of transcription 3) inhibits AR [BioGRID, CancerCellMap, Cui2007, HPRD, NetPath, SPIKE, Wang; PMID 11322786, 11071847, 11751884, 12804609, 10786674, 16713569]
25. TGFB1I1 (Transforming growth factor beta-1-induced transcript 1 protein) activates AR [CancerCellMap, Cui2007, DIP, HINT, HPRD, Lit-BM-17, NetPath, SPIKE, Wang; PMID 10075738, 11779876, 11856738, 11155740, 16713569, 8643607]
26. CSK (Tyrosine-protein kinase CSK) acts on AR [Sparser, dbPTM; PMID 24868554, 17045208, 17494760, 19369195, 20623637]
27. DAXX (Death domain-associated protein 6) inhibits AR [BioGRID, HINT, HPRD, IntAct, Lit-BM-17, NetPath, SPIKE, Wang; PMID 27671201, 15572661, 32694250, 15350595, 17145710]
28. EP300 (Histone acetyltransferase p300) activates AR [BioGRID, CancerCellMap, HINT, HPRD, HPRD-phos, InnateDB, SPIKE, Wang, iPTMnet; PMID 24480624, 10779504, 17011549, 32668201, 16713569]
29. ESR1 (Estrogen receptor) activates AR [CancerCellMap, HPRD, NetPath, SPIKE, SignaLink3; PMID 11000528, 12389206, 11032808, 16713569, 23331499]
30. EZH2 (Histone-lysine N-methyltransferase EZH2) activates AR [HINT, InnateDB, SIGNOR; PMID 22531786, 27728805, 30628724, 24457600, 23239736]
31. KAT5 (Histone acetyltransferase KAT5) activates AR [Cui2007, DIP, HINT, HPRD, HPRD-phos, Lit-BM-17, SPIKE, Wang; PMID 10364196, 11591700, 11994312, 19150978, 16713569]
32. KLK3 (Prostate-specific antigen) inhibits AR [HINT, IntAct, Lit-BM-17, Wang; PMID 14638683, 17011549, 17707232, 19345326, 25241761]
33. NR0B2 (Nuclear receptor subfamily 0 group B member 2) activates (majority of sources) or inhibits AR [CancerCellMap, Cui2007, HINT, HPRD, Lit-BM-17, NetPath, SIGNOR, SPIKE, SignaLink3, Wang; PMID 11735420, 17482455, 18007036, 16713569, 23331499]
34. RCHY1 (RING finger and CHY zinc finger domain-containing protein 1) activates AR [CancerCellMap, Cui2007, HINT, HPRD, Lit-BM-17, NetPath, SPIKE, Wang; PMID 12200228, 27903893, 16914734, 17721809, 16713569]
35. UBE2I (SUMO-conjugating enzyme UBC9) activates AR [BioGRID, CancerCellMap, Cui2007, DIP, HINT, HPRD, InnateDB, Lit-BM-17, NetPath, SPIKE, Wang; PMID 22829593, 10383460, 19692572, 8798622, 12764129]
36. CASP3 (Caspase-3) inhibits (majority of sources) or activates AR [HPRD, SPIKE, Wang; PMID 8626669, 9208847, 9535906, 16713569]
37. EGFR (Epidermal growth factor receptor) acts on AR [CancerCellMap, HPRD, NetPath, PhosphoPoint, REACH, Sparser; PMID 12534934, 15288768, 18358509, 24868554]
38. FOXA1 (Hepatocyte nuclear factor 3-alpha) inhibits AR [HINT, HPRD, IntAct, NetPath, SPIKE, Wang; PMID 12750453, 22722839, 23260764, 16713569]
39. FOXO1 (Forkhead box protein O1) activates or inhibits AR [HINT, HPRD, Lit-BM-17, NetPath, SPIKE, Wang; PMID 12482965, 17202144, 18391971, 16713569]
40. GSN (Gelsolin) activates AR [DIP, HINT, HPRD, Lit-BM-17, NetPath, SPIKE, Wang; PMID 19574450, 12941811, 15604093, 16713569]
41. GTF2H1 (General transcription factor IIH subunit 1) acts on AR [CancerCellMap, Cui2007, HPRD, NetPath, SIGNOR, SPIKE, Wang; PMID 10734072, 11266437, 21157430, 16713569]
42. MAPK14 (Mitogen-activated protein kinase 14) activates AR [HPRD, NCI-PID, PhosphoSite, RLIMS-P, Sparser, Wang, iPTMnet, phosphoELM; PMID 16282370, 30644418, 21820033, 24424504]
43. MAPK8 (Mitogen-activated protein kinase 8) activates AR [HPRD, NCI-PID, PhosphoSite, REACH, Sparser, Wang, iPTMnet, phosphoELM; PMID 16282370, 21512132, 21820033, 24424504]
44. NSD1 (Histone-lysine N-methyltransferase, H3 lysine-36 specific) activates AR [CancerCellMap, Cui2007, HINT, HPRD, Lit-BM-17, NetPath, SPIKE, Wang; PMID 11509567, 23975195, 11266437, 16713569]
45. PA2G4 (Proliferation-associated protein 2G4) inhibits AR [CancerCellMap, Cui2007, HINT, HPRD, LMPID, NetPath, SPIKE, Wang; PMID 12165860, 15583694, 9565586, 17145710]
46. PIM1 (Serine/threonine-protein kinase pim-1) activates (majority of sources) or inhibits AR [PhosphoSite, REACH, SIGNOR, Sparser, iPTMnet; PMID 22584579, 22986532, 24424504, 34697370]
47. BRCA1 (Breast cancer type 1 susceptibility protein) activates AR [CancerCellMap, DIP, HINT, HPRD, Lit-BM-17, NetPath, SPIKE, Wang; PMID 11085509, 11016951, 16713569]
48. CASP8 (Caspase-8) inhibits AR [HPRD, SPIKE, Wang; PMID 17170703, 9535906, 16713569]
49. CDK2 (Cyclin-dependent kinase 2) acts on AR [PhosphoSite, REACH, RLIMS-P, Sparser; PMID 28408866, 29157894, 31686397]
50. FHL2 (Four and a half LIM domains protein 2) activates AR [CancerCellMap, Cui2007, HPRD, Lit-BM-17, NetPath, SIGNOR, SPIKE, Wang; PMID 10654935, 17192406, 16713569]
51. GSK3B (Glycogen synthase kinase-3 beta) inhibits AR [HPRD, NetPath, SIGNOR, Wang; PMID 15178691, 15361837, 14985354]
52. KDM1A (Lysine-specific histone demethylase 1A) activates AR [HINT, HPRD, NetPath, SPIKE, Wang; PMID 16079795, 20228790, 17277772]
53. KDM3A (Lysine-specific demethylase 3A) activates AR [NetPath, SPIKE; PMID 16603237, 17363312, 17909537]
54. MAPK1 (Mitogen-activated protein kinase 1) inhibits (majority of sources) or activates AR [HPRD, PhosphoPoint, PhosphoSite, SIGNOR, Wang, iPTMnet, phosphoELM; PMID 10318905, 9725910, 18511414]
55. MTOR (Serine/threonine-protein kinase mTOR) acts on AR [PhosphoSite; PMID 15239671, 28003546, 34435708]
56. NR2C1 (Nuclear receptor subfamily 2 group C member 1) activates AR [HPRD, Lit-BM-17, NetPath, SPIKE, SignaLink3; PMID 12949936, 16713569, 23331499]
57. NR2C2 (Nuclear receptor subfamily 2 group C member 2) activates (majority of sources) or inhibits AR [CancerCellMap, Cui2007, DIP, HPRD, Lit-BM-17, NetPath, SPIKE, SignaLink3, Wang; PMID 10611280, 16713569, 23331499]
58. NR3C1 (Glucocorticoid receptor) activates (majority of sources) or inhibits AR [HPRD, NetPath, SIGNOR, SPIKE, SignaLink3, Wang; PMID 9162033, 16713569, 23331499]
59. PIAS4 (E3 SUMO-protein ligase PIAS4) inhibits AR [BioGRID, CancerCellMap, Cui2007, HINT, HPRD, NetPath, SPIKE, Wang; PMID 11439351, 14981544, 16713569]
60. RAN (GTP-binding nuclear protein Ran) activates AR [BioGRID, CancerCellMap, DIP, HPRD, Lit-BM-17, NetPath, SPIKE, Wang; PMID 10400640, 18565325, 16713569]
61. TRIM24 (Transcription intermediary factor 1-alpha) activates AR [HPRD, PhosphoPoint, SIGNOR, SPIKE; PMID 9115274, 19909775, 16713569]
62. AHR (Aryl hydrocarbon receptor) activates AR [HPRD, NetPath, Wang; PMID 17392787, 19815066]
63. BRD4 (Bromodomain-containing protein 4) acts on AR [DIP, IntAct, REACH; PMID 24759320, 28062857]
64. CALR (Calreticulin) inhibits AR [Cui2007, HPRD, NetPath, SPIKE, Wang; PMID 8107809, 16713569]
65. CASP1 (Caspase-1) inhibits AR [HPRD, SPIKE; PMID 9535906, 16713569]
66. CASP7 (Caspase-7) inhibits AR [HPRD, SPIKE; PMID 9535906, 16713569]
67. EGR1 (Early growth response protein 1) inhibits AR [HINT, InnateDB, Wang; PMID 12890669, 17011549]
68. EPHA3 (Ephrin type-A receptor 3) activates AR [REACH, SIGNOR, Sparser; PMID 20570899, 23752182]
69. FKBP4 (Peptidyl-prolyl cis-trans isomerase FKBP4) activates AR [NetPath, SIGNOR, Wang; PMID 15831525, 19545546]
70. GAPDH (Glyceraldehyde-3-phosphate dehydrogenase) activates AR [HPRD, Lit-BM-17, NetPath, SPIKE, Wang; PMID 8872471, 16713569]
71. HDAC4 (Histone deacetylase 4) inhibits AR [HINT, Wang; PMID 12943985, 21242980]
72. HSPB1 (Heat shock protein beta-1) inhibits (majority of sources) or activates AR [NetPath, RLIMS-P, SPIKE, Wang; PMID 17974989, 19767773]
73. KAT7 (Histone acetyltransferase KAT7) activates AR [CancerCellMap, Cui2007, HPRD, Lit-BM-17, NetPath, SPIKE, Wang; PMID 10930412, 16713569]
74. KDM4C (Lysine-specific demethylase 4C) activates AR [NetPath, SIGNOR; PMID 17277772, 29207681]
75. MAPK3 (Mitogen-activated protein kinase 3) acts on AR [HPRD, PhosphoSite, iPTMnet, phosphoELM; PMID 21157430, 28638477]
76. NRIP1 (Nuclear receptor-interacting protein 1) activates AR [Cui2007, HPRD, NetPath, SPIKE, Wang; PMID 9368054, 16527872]
77. PRDX1 (Peroxiredoxin-1) activates AR [NetPath, SPIKE, Wang; PMID 19737972, 17909037]
78. PTEN (Phosphatidylinositol 3,4,5-trisphosphate 3-phosphatase and dual-specificity protein phosphatase PTEN) inhibits AR [CancerCellMap, HPRD, NetPath, REACH, SPIKE, Wang; PMID 15205473, 24480624]
79. RAF1 (RAF proto-oncogene serine/threonine-protein kinase) acts on AR [HPRD, PhosphoPoint, SPIKE; PMID 8349631, 16713569]
80. RELA (Transcription factor p65) inhibits AR [CancerCellMap, HPRD, SPIKE, Wang; PMID 8798655, 16713569]
81. RXRA (Retinoic acid receptor RXR-alpha) activates AR [SignaLink3; PMID 15650026, 23331499]
82. SMAD4 (SMAD family member 4) activates AR [CancerCellMap, Cui2007, HPRD, SPIKE, Wang; PMID 12226080, 16713569]
83. SVIL (Supervillin) activates AR [CancerCellMap, Cui2007, HPRD, Lit-BM-17, NetPath, SPIKE, Wang; PMID 11792840, 16713569]
84. TCF4 (Transcription factor 4) inhibits AR [HPRD, NetPath, SPIKE, Wang; PMID 12799378, 16713569]
85. ZNF318 (Zinc finger protein 318) inhibits AR [NetPath, SIGNOR; PMID 15882980, 16469430]
86. ATAD2 (ATPase family AAA domain-containing protein 2) activates AR [SPIKE; PMID 19318566]
87. AURKA (Aurora kinase A) acts on AR [PhosphoSite, SIGNOR, iPTMnet; PMID 20713353]
88. CALM3 (Calmodulin-3) acts on AR [CellTalkDB; PMID 25704883]
89. CCND3+CDK11A complex inhibits AR [SIGNOR; PMID 17698582]
90. CCND3+CDK11B complex inhibits AR [SIGNOR; PMID 17698582]
91. CCNH+CDK7+ERCC2+ERCC3+GTF2H1+GTF2H2+GTF2H2C+2+GTF2H3+GTF2H4+GTF2H5+MNAT1 complex inhibits AR [SIGNOR; PMID 21157430]
92. CDK6 (Cyclin-dependent kinase 6) acts on AR [HPRD, PhosphoPoint, Wang; PMID 15790678]
93. DAB2IP (Disabled homolog 2-interacting protein) inhibits AR [SIGNOR; PMID 27858941]
94. DAPK3 (Death-associated protein kinase 3) activates AR [NetPath, SPIKE, Wang; PMID 18084323]
95. DDX5 (Probable ATP-dependent RNA helicase DDX5) activates AR [NetPath, SIGNOR, Wang; PMID 18829551]
96. FER (Tyrosine-protein kinase Fer) activates AR [PhosphoSite, SIGNOR, iPTMnet; PMID 23906537]
97. FOXP1 (Forkhead box protein P1) inhibits AR [BioGRID, SPIKE, Wang; PMID 18640093]
98. GADD45GIP1 (Large ribosomal subunit protein mL64) inhibits AR [Lit-BM-17, Wang; PMID 17885209]
99. GAK (Cyclin-G-associated kinase) activates AR [HPRD, PhosphoPoint, Wang; PMID 16161052]
100. GNRH1 (Progonadoliberin-1) inhibits AR [SIGNOR; PMID 17202804]
101. GRB10 (Growth factor receptor-bound protein 10) acts on AR [Cui2007, REACH, Wang; PMID 33038264]
102. HECTD4 (Probable E3 ubiquitin-protein ligase HECTD4) inhibits AR [SIGNOR; PMID 32814769]
103. HIPK3 (Homeodomain-interacting protein kinase 3) activates AR [HPRD, NetPath, PhosphoPoint, SPIKE; PMID 9725910]
104. HNRNPK (Heterogeneous nuclear ribonucleoprotein K) inhibits AR [SPIKE, Wang; PMID 18413735]
105. HSP90AB1 (Heat shock protein HSP 90-beta) activates AR [SIGNOR, Wang; PMID 15861399]
106. HSP90B1 (Endoplasmin) activates AR [NetPath, Wang; PMID 15640154]
107. KAT2B (Histone acetyltransferase KAT2B) activates AR [CancerCellMap, Cui2007, HPRD, HPRD-phos, NetPath, SPIKE, Wang, iPTMnet; PMID 10779504]
108. KDM4A (Lysine-specific demethylase 4A) activates AR [SPIKE, Wang; PMID 17555712]
109. KDM7A (Lysine-specific demethylase 7A) activates AR [SPIKE; PMID 17277772]
110. MYCBP2 (E3 ubiquitin-protein ligase MYCBP2) inhibits AR [BioGRID, SIGNOR; PMID 32814769]
111. MYLIP (E3 ubiquitin-protein ligase MYLIP) inhibits AR [SIGNOR; PMID 29707137]
112. NCOA6 (Nuclear receptor coactivator 6) activates AR [IntAct, Lit-BM-17, SPIKE, Wang; PMID 14645241]
113. NKX3-1 (Homeobox protein Nkx-3.1) inhibits AR [SPIKE; PMID 19597465]
114. NSD2 (Histone-lysine N-methyltransferase NSD2) activates AR [DOMINO, IntAct, Lit-BM-17, NetPath, SIGNOR, SPIKE; PMID 19481544]
115. PKN1 (Serine/threonine-protein kinase N1) activates AR [SIGNOR, Wang; PMID 17251915]
116. PPP2CA+PPP2R1A+PPP2R2B complex inhibits AR [SIGNOR; PMID 27858941]
117. PPP2R2B (Serine/threonine-protein phosphatase 2A 55 kDa regulatory subunit B beta isoform) acts on AR [SIGNOR; PMID 27858941]
118. PRKCA (Protein kinase C alpha type) acts on AR [PhosphoSite, iPTMnet; PMID 18511414]
119. PSAP (Prosaposin) activates AR [CellTalkDB, Wang; PMID 26341737]
120. RNASEL (2-5A-dependent ribonuclease) acts on AR [HPRD, PhosphoPoint; PMID 16166078]
121. SERTAD1 (SERTA domain-containing protein 1) acts on AR [ICELLNET, connectomeDB2020; PMID 30230528]
122. SIRT1 (NAD-dependent protein deacetylase sirtuin-1) activates AR [NetPath, Wang; PMID 16923962]
123. SRCAP (Chromatin remodeling protein SRCAP) activates AR [SIGNOR; PMID 20432434]
124. STK4 (Serine/threonine-protein kinase 4) acts on AR [dbPTM; PMID 21512132]
125. TBL1XR1 (F-box-like/WD repeat-containing protein TBL1XR1) activates AR [SIGNOR; PMID 24243687]
126. TDG (G/T mismatch-specific thymine DNA glycosylase) activates AR [SPIKE; PMID 17129768]
127. TP53 (Cellular tumor antigen p53) inhibits AR [SPIKE, Wang; PMID 19481544]
128. VAV3 (Guanine nucleotide exchange factor VAV3) activates AR [REACH, RLIMS-P, Sparser, Wang; PMID 23566222]
129. ZMIZ1 (Zinc finger MIZ domain-containing protein 1) activates AR [HPRD, Lit-BM-17, NetPath, SIGNOR, Wang; PMID 14609956]
130. Signalling regulators without a cited paper, each acts on AR: AKR1D1, CYP17A1, HSD17B12, HSD17B3, SRD5A1, SRD5A2, SRD5A3 [CellChatDB, CellPhoneDB]; PDK1 [HPRD, PhosphoSite, phosphoELM]
131. Signalling regulators without a cited paper, each inhibits AR: ARRB1, GRK2 [Cui2007, Wang]; B2M, CMTM3, DACH1, E2F1, FOSB, FOXA2, PER1, PIK3CG, PMEPA1, SFRP1 [Wang]
132. Signalling regulators without a cited paper, each activates AR: ASAP1, DAAM1, PTPN6 [Cui2007, Wang]; CCAR2, DNAJA1, EDN1, HGF, HOXB13, IL4, MAP3K1, NPM1, SOD2, SRA1, TGFB1, TPD52, VIP, WDR77 [Wang]
133. AR (Androgen receptor) induces transcription of AR [ExTRI, FANTOM4, HTRIdb, IntAct, NTNU.Curated, RegNetwork, TRED, DoRothEA confidence A; PMID 10325498, 10385425, 10551783, 11181525, 11299720, 11410519, 11585838, 11856748, 11994312, 12119296, 12226080, 12463425, 12466965, 12621049, 12742828, 12790784, 12890669, 1428232, 14742435, 15215582, 15350180, 15486994, 15640443, 15821585, 15928807, 15994225, 16020662, 16046619, 16140973, 16356117, 16373397, 16384856, 16732317, 16741972, 16818513, 16914734, 17043241, 17047162, 17052974, 17079466, 17202838, 17334587, 17426117, 17452459, 17534890, 17566103, 17640564, 17885209, 17975021, 17984071, 17986787, 18178153, 18245227, 18481277, 18487222, 18623111, 18687691, 1874196, 18945670, 19100835, 19223455, 19417088, 19430494, 19585490, 19622840, 19816598, 20159994, 20181722, 20338164, 20417685, 20478527, 20717902, 21117024, 21177307, 21267402, 21303954, 21372825, 21504942, 21515881, 21541973, 21878636, 21966451, 22654108, 22761936, 22951256, 22999881, 23012352, 23233736, 2341409, 23435425, 23492366, 23662037, 23728591, 23940781, 23985257, 24019458, 24293369, 24656569, 7810074, 7822319, 8793857, 8884086, 8887629, 8994191, 9148932, 9437788, 9547356, 9780230, 20610535]
134. NFKB1 complex represses transcription of AR [ExTRI, GEREDB, TRRUST; PMID 11597920, 12165860, 12706288, 12841583, 14576180, 14715080, 15517885, 15928807, 16310187, 16619263, 17975021, 19628766, 21541973, 24656569, 7822319, 8824277]
135. NFKB1+NFKB2 complex represses transcription of AR [ExTRI, GEREDB, TRRUST; PMID 11597920, 12165860, 12706288, 12841583, 14576180, 14715080, 15517885, 15928807, 16310187, 16619263, 17975021, 19628766, 21541973, 24656569, 7822319, 8824277]
136. NFKB1+REL complex represses transcription of AR [ExTRI, GEREDB, TRRUST; PMID 11597920, 12165860, 12706288, 12841583, 14576180, 14715080, 15517885, 15928807, 16310187, 16619263, 17975021, 19628766, 21541973, 24656569, 7822319, 8824277]
137. NFKB1+RELA complex represses transcription of AR [ExTRI, GEREDB, TRRUST; PMID 11597920, 12165860, 12706288, 12841583, 14576180, 14715080, 15517885, 15928807, 16310187, 16619263, 17975021, 19628766, 21541973, 24656569, 7822319, 8824277]
138. NFKB1+RELB complex represses transcription of AR [ExTRI, GEREDB, TRRUST; PMID 11597920, 12165860, 12706288, 12841583, 14576180, 14715080, 15517885, 15928807, 16310187, 16619263, 17975021, 19628766, 21541973, 24656569, 7822319, 8824277]
139. NFKB2 complex represses transcription of AR [ExTRI, GEREDB, TRRUST; PMID 11597920, 12165860, 12706288, 12841583, 14576180, 14715080, 15517885, 15928807, 16310187, 16619263, 17975021, 19628766, 21541973, 24656569, 7822319, 8824277]
140. NFKB2+REL complex represses transcription of AR [ExTRI, GEREDB, TRRUST; PMID 11597920, 12165860, 12706288, 12841583, 14576180, 14715080, 15517885, 15928807, 16310187, 16619263, 17975021, 19628766, 21541973, 24656569, 7822319, 8824277]
141. NFKB2+RELA complex represses transcription of AR [ExTRI, GEREDB, TRRUST; PMID 11597920, 12165860, 12706288, 12841583, 14576180, 14715080, 15517885, 15928807, 16310187, 16619263, 17975021, 19628766, 21541973, 24656569, 7822319, 8824277]
142. NFKB2+RELB complex represses transcription of AR [ExTRI, GEREDB, TRRUST; PMID 11597920, 12165860, 12706288, 12841583, 14576180, 14715080, 15517885, 15928807, 16310187, 16619263, 17975021, 19628766, 21541973, 24656569, 7822319, 8824277]
143. REL complex represses transcription of AR [ExTRI, GEREDB, TRRUST; PMID 11597920, 12165860, 12706288, 12841583, 14576180, 14715080, 15517885, 15928807, 16310187, 16619263, 17975021, 19628766, 21541973, 24656569, 7822319, 8824277]
144. RELA complex represses transcription of AR [ExTRI, GEREDB, TRRUST; PMID 11597920, 12165860, 12706288, 12841583, 14576180, 14715080, 15517885, 15928807, 16310187, 16619263, 17975021, 19628766, 21541973, 24656569, 7822319, 8824277]

Intercellular roles and location: adhesion, cell adhesion, cell surface, extracellular, intracellular, plasma membrane, receptor, transmembrane
SIGNOR pathways: Prostate Cancer
NetPath pathways: Alpha6 Beta4 Integrin; Androgen receptor (AR); Interleukin-6 (IL-6); Transforming growth factor beta (TGF-beta) receptor
SignaLink pathways: Nuclear hormone receptor